Candidate Homo sapiens genes, from OCR of the figure and alias matching: C2, C5, TW

Caption: The complement cascades. The three pathways of complement activation are shown. Although each is triggered independently, they merge at the step of C3 activation. The CP is initiated by the binding of antibody to antigen and the lectin pathway by the binding of lectin to a sugar. The alternative pathway turns over continuously and possesses a feedback loop (see Fig. ). Activation of the complement system leads to inflammation, opsonization, and membrane perturbation. Abbreviations: MASP MBL-associated serine protease, MBL mannose-binding lectin, FB factor B, FD factor D, P properdin
Paper: Complement regulator CD46: genetic variants and disease associations. M. Kathryn Liszewski, et al. Hum Genomics. 2015;9(1):7. PMC4469999, F2
Pathway figure: Complement cascades
